Target: GPR4
Class: G protein-coupled receptor
Family: Class A Orphans with emerging pharmacology
Genes: human GPR4; mouse Gpr4; rat Gpr4

Ligands:
GPR4 antagonist 3b (antagonist; pIC50 7.2; human; PMID 27190599)
NE 52-QQ57 (antagonist; pIC50 5.7; rat; PMID 28445047)
NE 52-QQ57 (antagonist; pIC50 7.2; human; PMID 28445047)